RECQL5 (Homo sapiens): relations recorded in PhosphoSitePlus

RECQL5 has its phosphorylation controlled by CDK1 [PMID 18452278, 19276368, 19651622, 20071362, 21712546, 21857030 and 13 more].